Caption: Illustration of the “Phoenix Rising” pathway of wound healing and tissue regeneration. Damage in tissues leads to the activation of Caspase 3/7, which cleaves and activates iPLA2 and increased production of arachidonic acid, a precursor for the production of PGE2, a known stimulating signal for stem cell growth and tissue regeneration. From , PMID: 20179271.
Paper: Non-canonical roles of apoptotic and DNA double-strand break repair factors in mediating cellular response to ionizing radiation. Chuan-Yuan Li. Int J Radiat Biol. ;99(6):915-924. PMC8758794, F2
Pathway figure: Non-canonical roles of apoptotic and DNA double-strand break repair factors in mediating cellular response to ionizing radiation
